MNXR105543: Amino Acid-Polyamine-Organocation (APC)

Reaction: L-serine [side 1] + L-cysteine [side 2] = L-serine [side 2] + L-cysteine [side 1]
Mass and charge balanced. Transport between compartments.
EC numbers: 2.A.3.8.1

The same reaction in each source database:
- BiGG r1589 (Amino Acid-Polyamine-Organocation (APC)): L-Serine [cytosol] + L-Cysteine [extracellular] = L-Cysteine [cytosol] + L-Serine [extracellular]
- VMH r1589: L-cysteine [cytosol] + L-serine [extracellular] => L-cysteine [extracellular] + L-serine [cytosol]
